Left side:
- dodecan-1-ol: CHEBI:28878; formula C12H26O, charge 0; SMILES CCCCCCCCCCCCO
- hexadecanoyl-CoA [palmitoyl-CoA(4−)]: CHEBI:57379; formula C37H62N7O17P3S, charge -4; SMILES CCCCCCCCCCCCCCCC(=O)SCCNC(=O)CCNC(=O)[C@H](O)C(C)(C)COP(=O)([O-])OP(=O)([O-])OC[C@H]1O[C@@H](n2cnc3c(N)ncnc32)[C@H](O)[C@@H]1OP(=O)([O-])[O-]
Right side:
- dodecyl hexadecanoate [dodecyl palmitate]: CHEBI:23871; formula C28H56O2, charge 0; SMILES CCCCCCCCCCCCCCCC(=O)OCCCCCCCCCCCC
- CoA [coenzyme A(4−)]: CHEBI:57287; formula C21H32N7O16P3S, charge -4; SMILES CC(C)(COP(=O)([O-])OP(=O)([O-])OC[C@H]1O[C@@H](n2cnc3c(N)ncnc32)[C@H](O)[C@@H]1OP(=O)([O-])[O-])[C@@H](O)C(=O)NCCC(=O)NCCS
Reaction SMILES (left to right): CCCCCCCCCCCCO.CCCCCCCCCCCCCCCC(=O)SCCNC(=O)CCNC(=O)[C@H](O)C(C)(C)COP(=O)([O-])OP(=O)([O-])OC[C@H]1O[C@@H](N2C=NC3=C2N=CN=C3N)[C@H](O)[C@@H]1OP(=O)([O-])[O-]>>CCCCCCCCCCCCCCCC(=O)OCCCCCCCCCCCC.CC(C)(COP(=O)([O-])OP(=O)([O-])OC[C@H]1O[C@@H](N2C=NC3=C2N=CN=C3N)[C@H](O)[C@@H]1OP(=O)([O-])[O-])[C@@H](O)C(=O)NCCC(=O)NCCS
Status: approved, chemically balanced.

Literature: PMID:17323080

These participants make up RHEA:85975: dodecan-1-ol + hexadecanoyl-CoA = dodecyl hexadecanoate + CoA
Specific form of: a medium-chain primary fatty alcohol + a fatty acyl-CoA = a medium-chain alcohol wax ester + CoA (RHEA:85935)
